# CYTH1
Organism: Homo sapiens
Identifier: Q15438
Protein name: Cytohesin-1

Regulation collected from pathway and interaction resources:
- PRKCA (Protein kinase C alpha type) acts on CYTH1 [HPRD, NetworKIN, PhosphoSite, phosphoELM; PMID 17570479]
- PRKCD (Protein kinase C delta type) acts on CYTH1 [HPRD, HPRD-phos, PhosphoPoint, PhosphoSite, SIGNOR, iPTMnet, phosphoELM; PMID 11438522]
- Signalling regulators without a cited paper, each activates CYTH1: GNA12, GNA13, GNB1, GNGT1 [Wang]
- Signalling regulators without a cited paper, each acts on CYTH1: PRKCB, PRKCE, PRKCG [HPRD, PhosphoSite, phosphoELM]
- AR (Androgen receptor) regulates transcription of CYTH1 [HTRIdb; PMID 20610535]
- FOXP3 (Forkhead box protein P3) regulates transcription of CYTH1 [HTRIdb; PMID 20554955]
- Phosphorylation at Ser393 by PRKCD [HPRD, KEA; PMID 11438522]
- Phosphorylation at Ser394 by PRKCD [HPRD, KEA, PhosphoSite, SIGNOR, phosphoELM; PMID 11438522]; PRKCA [HPRD, KEA, PhosphoSite, phosphoELM; PMID 17570479]; PRKCB [HPRD, PhosphoSite, phosphoELM]; PRKCG [HPRD, PhosphoSite, phosphoELM]; PRKCE [HPRD, PhosphoSite, phosphoELM]
- Phosphorylation at Thr394 by PRKCD [HPRD, KEA; PMID 11438522]
- Phosphorylation at Thr395 by PRKCD [HPRD, KEA, PhosphoSite, SIGNOR, phosphoELM; PMID 11438522]; PRKCA [HPRD, KEA, PhosphoSite, phosphoELM; PMID 17570479]; PRKCB [HPRD, PhosphoSite, phosphoELM]; PRKCG [HPRD, PhosphoSite, phosphoELM]; PRKCE [HPRD, PhosphoSite, phosphoELM]
- Binding partners, no direction known: ARFRP1 [HPRD, Lit-BM-17; PMID 10092663]; CCDC120 [HINT, HuRI, IntAct; PMID 33961781, 32296183]; CNKSR1 [HINT, HuRI, IntAct; PMID 33961781, 32296183]; CYTIP [BioGRID, HINT, HPRD, HuRI, IntAct, Lit-BM-17, SPIKE; PMID 11867758, 23469018, 33961781, 12606567, 32296183, 26186194, 17145710]; INAVA [HINT, IntAct; PMID 29420262, 30355448, 33961781]; IPCEF1 [HINT, HuRI, IntAct, Lit-BM-17; PMID 12920129, 33961781, 32296183]; ITGB2 [HINT, HPRD, InnateDB, Lit-BM-17, SPIKE; PMID 10835351, 17321526, 9765275, 8706128]; SNAPC5 [HINT, HuRI; PMID 33961781]; TRIM23 [HPRD, Lit-BM-17; PMID 10748148]

Intercellular roles and location: intracellular, plasma membrane, tight junction